Pathway figure: Abbreviated pathway for biosynthesis of daunorubicin and doxorubicin
Paper: Natural products for cancer chemotherapy. Arnold L. Demain, et al. Microb Biotechnol. 2011 Nov;4(6):687-699. PMC3815406, Figure 2

Caption: Abbreviated pathway for biosynthesis of daunorubicin and doxorubicin. Reprinted from ) with permission.
